Lmf2, lipase maturation factor 2 (Rattus norvegicus)

Lipid-related gene in the LIPID MAPS Proteome Database (LMP013385). Gene ID 315218. UniProt A1L1J9.

Synonyms: Tmem112b; RGD1306274;
Map Location: 7q34
GO component: endoplasmic reticulum (IEA); integral component of membrane (IEA)
Domains: Lipase maturation factor